Pathway: heme O biosynthesis
Organism: Aliivibrio salmonicida (strain LFI1238) (Vibrio salmonicida (strain LFI1238))

Class: Porphyrin-containing compound metabolism

Sub-pathway: heme O from protoheme
Step 1 of 1: Protoheme IX farnesyltransferase, gene cyoE (VSAL_II0159), UniProt B6EQE1, EC 2.5.1.141
  heme b + (2E,6E)-farnesyl diphosphate + H2O = Fe(II)-heme o + diphosphate [RHEA:28070]
  Location: Cell inner membrane; Multi-pass membrane protein
  Evidence for the pathway: by sequence model
